UDP-3-O-[(3R)-3-hydroxy-hexadecanoyl]-alpha-D-glucosamine (cpd46147) in ModelSEED biochemistry

formula C31H54N3O18P2, charge -1, mass 818.724; SMILES CCCCCCCCCCCCC[C@@H](O)CC(=O)O[C@@H]1[C@@H]([NH3+])[C@@H](OP(=O)([O-])OP(=O)([O-])OC[C@H]2O[C@@H](n3ccc(=O)[nH]c3=O)[C@H](O)[C@@H]2O)O[C@H](CO)[C@H]1O; InChIKey PHYSFJDYRJKPJZ-MPLCHSTDSA-M

MetaCyc CPD-24236

Formed in:
- H2O + UDP-3-O-[(3R)-3-hydroxyhexanoyl]-N-acetyl-alpha-D-glucosamine <=> Acetate + UDP-3-O-[(3R)-3-hydroxy-hexadecanoyl]-alpha-D-glucosamine (rxn57332)
Consumed in:
- R-3-hydroxystearoyl-ACPs + UDP-3-O-[(3R)-3-hydroxy-hexadecanoyl]-alpha-D-glucosamine <=> H+ + ACP + UDP-2-N-[(3R)-3-hydroxyoctadecanoyl]-3-O-[(3R)-3-hydroxyhexadecanoyl]-alpha-D-glucosamine (rxn57393)
- UDP-3-O-[(3R)-3-hydroxy-hexadecanoyl]-alpha-D-glucosamine + a (3R)-3-hydroxy-15-methylhexanoyl-[acp] <=> ACP + UDP-2-N-[(3R)-3-hydroxy-16-methylhexadecanoyl]-3-O-[(3R)-3-hydroxyhexadecanoyl]-alpha-D-glucosamine (rxn58234)